Ncam1: innate immunity interactions
Curated in InnateDB. Organism: Mus musculus.

Ncam1 interacts with Alx4 (physical association; Ncam1 dna). electrophoretic mobility supershift assay, fibroblast, kidney, PMID 11696550; unspecified method, PMID 11696550
Ncam1 interacts with Lef1 (transcriptional regulation; Ncam1 dna). electrophoretic mobility supershift assay, fibroblast, kidney, PMID 11696550